hp26695 (BioModels MODEL2404260001): Galactose metabolism
Organism: an unnamed organism
4 reactions and 2 genes.
The model assigns no subsystems; reactions are grouped by the KEGG pathway of their KEGG reaction, so a group may be only a fragment of its pathway.

- D-Galactose + ATP C10H12N5O13P3 => Alpha-D-Galactose 1-phosphate + ADP C10H12N5O10P2 + H+ in the cytosol. Galactokinase (EC 2.7.1.6), no gene assigned.
- Alpha-D-Galactose 1-phosphate + UTP C9H11N2O15P3 => UDPgalactose + Diphosphate in the cytosol. Galactose 1 phosphate uridylyltransferase (EC 2.7.7.10), no gene assigned.
- UDPglucose <=> UDPgalactose in the cytosol. UDPglucose 4-epimerase (EC 5.1.3.2), encoded by HP0360.
- D-Glucose 1-phosphate + UTP C9H11N2O15P3 <=> Diphosphate + UDPglucose in the cytosol. UTP-glucose-1-phosphate uridylyltransferase (irreversible) (EC 2.7.7.9), encoded by HP0646.